RHEA:43480: 1-O-methyl-(5Z,8Z,11Z,14Z)-eicosatetraenoate + O2 = 1-O-methyl-8-hydroperoxy-(5Z,9E,11Z,14Z)-eicosatetraenoate

Left side:
- 1-O-methyl-(5Z,8Z,11Z,14Z)-eicosatetraenoate [methyl arachidonate]: CHEBI:78033; formula C21H34O2, charge 0; SMILES CCCCC/C=C\C/C=C\C/C=C\C/C=C\CCCC(=O)OC
- O2 [dioxygen]: CHEBI:15379; formula O2, charge 0; SMILES O=O
Right side:
- 1-O-methyl-8-hydroperoxy-(5Z,9E,11Z,14Z)-eicosatetraenoate [8-HPETE methyl ester]: CHEBI:83344; formula C21H34O4, charge 0; SMILES CCCCC/C=C\C/C=C\C=C\C(C/C=C\CCCC(=O)OC)OO
Reaction SMILES (left to right): CCCCC/C=C\C/C=C\C/C=C\C/C=C\CCCC(=O)OC.O=O>>CCCCC/C=C\C/C=C\C=C\C(C/C=C\CCCC(=O)OC)OO
Status: approved, chemically balanced.
General form of 1 reaction(s):
- 1-O-methyl-(5Z,8Z,11Z,14Z)-eicosatetraenoate + O2 = 1-O-methyl-(8R)-hydroperoxy-(5Z,9E,11Z,14Z)-eicosatrienoate (RHEA:61868)

Enzymes curated in Swiss-Prot (3 proteins, 3 organisms):
- Mus musculus (Mouse): Alox12b, Arachidonate 12-lipoxygenase, 12R-type (O70582; physiological direction left-to-right; experimental; PMID:10100631, PMID:11256953)
- Homo sapiens (Human): ALOX12B, Arachidonate 12-lipoxygenase, 12R-type (O75342; physiological direction left-to-right; by similarity)
- Rattus norvegicus (Rat): Alox12b, Arachidonate 12-lipoxygenase, 12R-type (Q2KMM4; physiological direction left-to-right; by similarity)

Literature: PMID:10100631
